TTC3 (tetratricopeptide repeat domain 3)
Signalling relations curated in SPIKE. Organism: Homo sapiens.

- Upstream: MYC activates (+) TTC3 by transcription regulation. MYC putative target genes [Zeller 2006, PMID 17093053]
- Interacts with: ATF7IP (Y2H) [PMID 15231748]